Subunit: COL6A3
Organism: Homo sapiens

Complexes listed under this subunit:
- COL6A3 x2 [PDB; PDB:6snk]
- Collagen type VI trimer: COL6A1, COL6A2, COL6A3 [ComplexPortal; PMID 17876790, 14755292, 1916105]